MNXR146307: L-rhamnose transport via proton symport

Reaction: PMF [side 1] + 6-deoxy-hexose [side 1] = PMF [side 2] + 6-deoxy-hexose [side 2]
Mass and charge balanced. Transport between compartments.
Compounds:
- PMF (MNXM01; mnx:PMF), H, charge 1, SMILES [H+]
- 6-deoxy-hexose (MNXM733618; chebi:231571), C6H12O5, charge 0, SMILES CC1OC(O)C(O)C(O)C1O

The same reaction in each source database:
- BiGG RMNt (L-rhamnose transport via proton symport): H+ [cytosol] + L-Rhamnose [cytosol] = H+ [extracellular] + L-Rhamnose [extracellular]
- BiGG RMNtpp (L-rhamnose transport via proton symport (periplasm)): H+ [cytosol] + L-Rhamnose [cytosol] = H+ [periplasm] + L-Rhamnose [periplasm]
